Organism: Saccharomyces cerevisiae S288C
Source: YeastPathways SGD 22.5

Reactions in order:
1. ADP + a reduced thioredoxin => dADP + an oxidized thioredoxin + H2O (EC 1.17.4.1)
   enzyme: ADP reductase, encoded by RNR2 (YJL026W) + RNR4 (YGR180C) + RNR1 (YER070W); evidence: experimental, PMID 10716984
2. dADP + ATP => dATP + ADP (EC 2.7.4.6)
   enzyme: dADP kinase, encoded by YNK1 (YKL067W); evidence: experimental, PMID 1659321
3. formate + ATP + H+ => CO2 + dATP + H2O (EC 1.1.98.6)

Genes (8): RNR2, RNR4, RNR1, YNK1, RNR3, TRX1, TRX2, TRX3

The pathway described above is: adenosine deoxyribonucleotides de novo biosynthesis II

Identifier: PWY-7220-1
Pathway class: Adenosine Deoxyribonucleotide De Novo Biosynthesis
Part of: superpathway of adenosine nucleotides de novo biosynthesis II
Linked pathways: ADP -> adenosine ribonucleotides de novo biosynthesis
